Text mining of the figure suggests these Homo sapiens genes: PIK3R6, PIK3R5, PIK3R4, PIK3CA, PIK3CB, RAC1, TIAM1, PIK3R3, PIK3CD, PIK3CG, PTHLH

Caption: Proposed mechanism of the regulation of cell migration and invasion by PTHrP, involving activation of Rac1. PTHrP increases cell surface levels of integrin α6β4, which signals synergistically with growth factor receptors to activate the PI3-K pathway. This results in activation of the GTPase Rac1 through the Rac1-specific guanine nucleotide exchange factor Tiam1. Rac1 activation in turn increases cell migration and invasion. PTHrP may also increase Tiam1 protein levels through upregulation of Tiam1 mRNA levels via a transcriptional/post-transcriptional pathway.
Paper: PTHrP promotes colon cancer cell migration and invasion in an integrin α6β4-dependent manner through activation of Rac1. Ramanjaneya V. Mula, et al. Cancer Lett. ;298(1):119-127. PMC2946490, F6
Pathway figure: The regulation of cell migration and invasion by PTHrP, involving activation of Rac1
